POP5 (SGD:S000000031)
GO-CAM causal activity model. Organism: Saccharomyces cerevisiae S288C.

Annotated activities:
- POP5 has RNA binding [direct assay: PMID 23700311]
- POP5 acts in intronic box C/D snoRNA processing [direct assay: PMID 18713869]
- POP5 acts in nuclear-transcribed mRNA catabolic process, RNase MRP-dependent (input CLB2) [direct assay: PMID 14729943]
- POP5 acts in rRNA processing [mutant phenotype: PMID 9620854]
- POP5 acts in tRNA processing [mutant phenotype: PMID 9620854]
Other statements:
- POP5 (contributes to ribonuclease MRP activity) [direct assay: PMID 9620854]
- POP5 (contributes to ribonuclease P activity) [direct assay: PMID 9620854]
- POP5 (part of nucleolar ribonuclease P complex) [direct assay: PMID 9620854]
- POP5 (part of ribonuclease MRP complex) [physical interaction: PMID 17881380]